Reaction: NADH + (2E)-geranial = (S)-cis-verbenol + NAD(+)
Not balanced or not checked.
Compounds:
- NADH (MNXM10; chebi:57945), C21H27N7O14P2, charge -2, SMILES NC(=O)C1=CN([C@@H]2O[C@H](COP(=O)([O-])OP(=O)([O-])OC[C@H]3O[C@@H](N4C=NC5=C4N=CN=C5N)[C@H](O)[C@@H]3O)[C@@H](O)[C@H]2O)C=CC1
- (2E)-geranial (MNXM1368412; chebi:16980), C10H16O, charge 0, SMILES CC(C)=CCC/C(C)=C/C=O
- (S)-cis-verbenol (MNXM30094; chebi:233296), C10H16O, charge 0, SMILES CC1=C[C@H](O)[C@H]2C[C@@H]1C2(C)C
- NAD(+) (MNXM8; chebi:57540), C21H26N7O14P2, charge -1, SMILES NC(=O)C1=CC=C[N+]([C@@H]2O[C@H](COP(=O)([O-])OP(=O)([O-])OC[C@H]3O[C@@H](N4C=NC5=C4N=CN=C5N)[C@H](O)[C@@H]3O)[C@@H](O)[C@H]2O)=C1

The same reaction in each source database:
- ModelSEED: NAD + H+ + (+)-cis-verbenol = NADH + Geranial

Names: alcohol dehydrogenase [NAD(P)+]; ALCOHOL-DEHYDROGENASE-NADP+-RXN.c.metaexp.CPD-8832_GERANIAL_NAD_NADH; alcohol dehydrogenase [NAD(P)]; alcohol:NAD(P)+ oxidoreductase; aldehyde reductase (NADPH/NADH); retinal reductase; alcohol dehydrogenase [NAD(P)(+)]
EC numbers: 1.1.1.71 (alcohol dehydrogenase [NAD(P)(+)])
Source identifiers: ModelSEED rxn36297
MetaNetX MNXR181623
